DYNLRB1
Type: protein
Organism: Homo sapiens
Identifier: Q9NP97
Protein name: Dynein light chain roadblock-type 1

Curated causal relations that act on it:
1. PRKACA (cAMP-dependent protein kinase catalytic subunit alpha) up-regulates DYNLRB1 by phosphorylation at Ser73 (LTFLRIRsKKNEIMV).
  Evidence (PMID 23333499; Homo sapiens): Our results show that km23-1 is required for camp-responsive element (cre) transcriptional activation by tgf_, with s73-km23-1 being required for the cre-dependent tgf_ stimulation of fibronectin (fn) transcription.